Left side:
- 2'-hydroxy-2-oxospirilloxanthin: CHEBI:91229; formula C42H58O4, charge 0; SMILES COC(C)(C)C(=O)/C=C/C(C)=C/C=C/C(C)=C/C=C/C(C)=C/C=C/C=C(C)/C=C/C=C(C)/C=C/C=C(C)/C=C/C(O)C(C)(C)OC
- O2 [dioxygen]: CHEBI:15379; formula O2, charge 0; SMILES O=O
- 2 x reduced [2Fe-2S]-[ferredoxin]: GENERIC:10001; reactive part [2Fe-2S](1+) (CHEBI:33738)
- 2 x H(+) [hydron]: CHEBI:15378; formula H, charge 1; SMILES [H+]
Right side:
- 2',2'-dihydroxy-2-oxospirilloxanthin: CHEBI:91230; formula C42H58O5, charge 0; SMILES COC(C)(C)C(=O)/C=C/C(C)=C/C=C/C(C)=C/C=C/C(C)=C/C=C/C=C(C)/C=C/C=C(C)/C=C/C=C(C)/C=C/C(O)(O)C(C)(C)OC
- H2O [water]: CHEBI:15377; formula H2O, charge 0; SMILES O
- 2 x oxidized [2Fe-2S]-[ferredoxin]: GENERIC:10000; reactive part [2Fe-2S](2+) (CHEBI:33737)
Reaction SMILES (left to right): COC(C)(C)C(=O)/C=C/C(C)=C/C=C/C(C)=C/C=C/C(C)=C/C=C/C=C(C)/C=C/C=C(C)/C=C/C=C(C)/C=C/C(O)C(C)(C)OC.S1[Fe]S[Fe+]1.S1[Fe]S[Fe+]1.O=O.[H+].[H+]>>COC(C)(C)C(=O)/C=C/C(C)=C/C=C/C(C)=C/C=C/C(C)=C/C=C/C=C(C)/C=C/C=C(C)/C=C/C=C(C)/C=C/C(O)(O)C(C)(C)OC.S1[Fe+]S[Fe+]1.S1[Fe+]S[Fe+]1.[H]O[H]
Status: approved, chemically balanced.

Enzymes curated in Swiss-Prot (2 proteins, 2 organisms):
- Rhodobacter capsulatus (strain ATCC BAA-309 / NBRC 16581 / SB1003): crtA, Spheroidene monooxygenase (P17055; curator inference; PMID:19136077)
- Rubrivivax gelatinosus (Rhodocyclus gelatinosus) (Rhodopseudomonas gelatinosa): crtA, Spheroidene monooxygenase (Q83YH3; physiological direction left-to-right; curator inference; PMID:19136077)

Literature: PMID:20851979, PMID:19136077

These participants make up RHEA:49356: 2'-hydroxy-2-oxospirilloxanthin + 2 reduced [2Fe-2S]-[ferredoxin] + O2 + 2 H(+) = 2',2'-dihydroxy-2-oxospirilloxanthin + 2 oxidized [2Fe-2S]-[ferredoxin] + H2O
Cross-references: MetaCyc RXN-15630
Comment: RHEA:49356 part of RHEA:33035
